# (E)-2-Hexenal
KEGG compound C08497
Also called: trans-2-Hexenal; Leaf aldehyde; (2E)-Hexenal

Properties
Formula: C6H10O
Exact mass: 98.0732
Mol weight: 98.14

Classification
Lipids > FA  Fatty acyls > FA06 Fatty aldehydes

Cross-references
CAS: 6728-26-3
PubChem: 10690
ChEBI: 28913
LIPIDMAPS: LMFA06000002
KNApSAcK: C00000351 C00035480
NIKKAJI: J36.838E
